OptFlux repository model iCAC490: Galactose metabolism|galactose metabolism
Organism: Clostridium acetobutylicum ATCC 824
7 reactions and 5 genes.

reaction | equation | compartment | EC | gene rule | PMID
sucrose glucohydrolase | H2O + Sucrose <=> D-Glucose + D-Fructose | cytoplasm | 3.2.1.20 | CAC2891 | -
Raffinose fructohydrolase | H2O + Raffinose <=> D-Fructose + Melibiose | cytoplasm | 3.2.1.26 | CAC0425 | -
Stachyose fructohydrolase | H2O + Stachyose <=> D-Fructose + D-Gal alpha 1->6D-Gal alpha 1->6D-Glucose | cytoplasm | 3.2.1.26 | CAC0425 | -
Protein-N(pai)-phosphohistidine:sugar N(pai)-phosphotransferase | Lactose + Protein N(pi)-phospho-L-histidine <=> Lactose 6-phosphate + Protein histidine | cytoplasm | 2.7.1.69 | CAC2964|CAC2965 | -
Protein-N(pai)-phosphohistidine:sugar N(pai)-phosphotransferase | Galactitol + Protein N(pi)-phospho-L-histidine <=> Galactitol 1-phosphate + Protein histidine | cytoplasm | 2.7.1.69 | CAC2956|CAC2957|CAC2958 | -
Protein-N(pai)-phosphohistidine:N-Acetyl-D-galactosamine | N-Acetyl-D-galactosamine + Protein N(pi)-phospho-L-histidine <=> Protein histidine + N-Acetyl-D-galactosamine 6-phosphate | cytoplasm | 2.7.1.69 | CAC1457 | -
Protein-N(pai)-phosphohistidine:D-Galactosamine | D-Galactosamine + Protein N(pi)-phospho-L-histidine <=> Protein histidine + D-Galactosamine 6-phosphate | cytoplasm | 2.7.1.69 | CAC1457 | -